iRM23NL: Genome-scale metabolic model of Rothia mucilaginosa DSM20746 (BioModels MODEL2310240001): Reactions with no subsystem (part 4 of 6)
Organism: Rothia mucilaginosa ATCC 25296
690 reactions and 219 genes.

337. Enterochelin transport (secretion periplasm) (FEENTERtex)
   Enterochelin [periplasm] + H+ [periplasm] => Enterochelin [extracellular space] + H+ [cytosol]
   MetaNetX MNXR99548

338. Enterochelin transport (secretion) (FEENTERtpp)
   Enterochelin [cytosol] + H+ [periplasm] => Enterochelin [periplasm] + H+ [cytosol]
   Genes: ROTMU0001_RS07100
   Rhea 29435, 29436; MetaNetX MNXR99550

339. (L-seryl)adenylate synthase (SERASr)
   ATP + H+ + L-Serine => Diphosphate + L-seryl-AMP  (cytosol)
   Genes: ROTMU0001_RS00150
   Rhea 28570, 28571; MetaNetX MNXR104332

340. L serine reversible transport via proton symport (SERt2r)
   H+ [cytosol] + L-Serine [cytosol] => H+ [extracellular space] + L-Serine [extracellular space]
   Genes: ROTMU0001_RS08720
   Rhea 28887, 28888; MetaNetX MNXR104352

341. Fe-enterobactin reduction (Fe(III)-unloading) (FEENTERR2)
   2 Fe-enterobactin + Reduced FMN => 2 Enterochelin + 2 Fe2+ + FMN C17H19N4O9P + 2 H+  (cytosol)
   MetaNetX MNXR99544

342. Folate transport via proton simport (FOLt)
   Folate [extracellular space] + H+ [extracellular space] => Folate [cytosol] + H+ [cytosol]
   MetaNetX MNXR99612

343. D-fructose transport via diffusion (extracellular to periplasm) (FRUtex)
   D-Fructose [extracellular space] <=> D-Fructose [periplasm]
   MetaNetX MNXR99663

344. Glucosamine-1-phosphate N-acetyltransferase (G1PACT), EC 2.3.1.157, 2.3.1.4
   Acetyl-CoA + D-Glucosamine 1-phosphate => N-Acetyl-D-glucosamine 1-phosphate + CoA + H+  (cytosol)
   MetaNetX MNXR99841

345. D-glucosamine transport via diffusion (extracellular to periplasm) (GAMtex)
   D-Glucosamine [periplasm] => D-Glucosamine [extracellular space]
   MetaNetX MNXR100035

346. GDP diphosphokinase (GDPDPK), EC 2.7.6.5
   ATP + GDP => AMP + H+ + Guanosine 3',5'-bis(diphosphate)  (cytosol)
   Rhea 28098, 28099; MetaNetX MNXR100088

347. Guanosine 3'-diphosphate 5'-triphosphate 3'-diphosphatase (GDPTPDP), EC 3.1.7.2
   Guanosine 3'-diphosphate 5'-triphosphate + H2O => GTP + Diphosphate  (cytosol)
   Genes: ROTMU0001_RS07190
   Rhea 33055, 33056; MetaNetX MNXR100094

348. L-glutamine transport via ABC system (GLNabc), EC 3.6.3.21
   ATP [cytosol] + L-Glutamine [extracellular space] + H2O [cytosol] => ADP [cytosol] + L-Glutamine [cytosol] + H+ [cytosol] + Phosphate [cytosol]
   Genes: (ROTMU0001_RS04190 and ROTMU0001_RS08335) or (ROTMU0001_RS04195 and ROTMU0001_RS05190 and ROTMU0001_RS05195)
   Rhea 29895, 29896; MetaNetX MNXR100258

349. Phosphoribosylformylglycinamidine synthase (PRFGS_1), EC 6.3.5.3
   ATP + N2-Formyl-N1-(5-phospho-D-ribosyl)glycinamide + L-Glutamine + H2O => ADP + 2-(Formamido)-N1-(5-phospho-D-ribosyl)acetamidine + L-Glutamate + 2 H+ + Phosphate  (cytosol)
   Genes: purS
   Rhea 17129, 17130; MetaNetX MNXR138721

350. Phosphoribosylaminoimidazole synthase (PRAIS), EC 6.3.3.1
   ATP + 2-(Formamido)-N1-(5-phospho-D-ribosyl)acetamidine => ADP + 5-amino-1-(5-phospho-D-ribosyl)imidazole + H+ + Phosphate  (cytosol)
   Genes: purM
   Rhea 23032, 23033; MetaNetX MNXR138720

351. Phosphoribosylaminoimidazole carboxylase  ATP dependent (AIRC1)
   5-amino-1-(5-phospho-D-ribosyl)imidazole + ATP + CO2 + H2O => 5-amino-1-(5-phospho-D-ribosyl)imidazole-4-carboxylate + ADP + 2 H+ + Phosphate  (cytosol)
   Genes: purE
   MetaNetX MNXR95643

352. Phosphoribosylaminoimidazole carboxylase (AIRCr), EC 4.1.1.21
   5-amino-1-(5-phospho-D-ribosyl)imidazole + CO2 <=> 5-amino-1-(5-phospho-D-ribosyl)imidazole-4-carboxylate + H+  (cytosol)
   Genes: purE
   Rhea 10792, 10793; MetaNetX MNXR95646

353. 4 amino 5 hydroxymethyl 2 methylpyrimidine synthetase (AHMMPS)
   5-amino-1-(5-phospho-D-ribosyl)imidazole + 2 H+ => 4-Amino-5-hydroxymethyl-2-methylpyrimidine + Glycolaldehyde + Phosphate  (cytosol)
   MetaNetX MNXR95632

354. Hydroxymethylpyrimidine kinase (ATP) (HMPK1), EC 2.7.1.49
   4-Amino-5-hydroxymethyl-2-methylpyrimidine + ATP => 4-Amino-2-methyl-5-phosphomethylpyrimidine + ADP + H+  (cytosol)
   Genes: ROTMU0001_RS08125
   MetaNetX MNXR143164

355. Phosphomethylpyrimidine kinase (PMPK), EC 2.7.4.7
   4-Amino-2-methyl-5-phosphomethylpyrimidine + ATP => 2-Methyl-4-amino-5-hydroxymethylpyrimidine diphosphate + ADP  (cytosol)
   Genes: ROTMU0001_RS08125
   MetaNetX MNXR143305

356. 2-Methyl-4-amino-5-hydroxymethylpyrimidine diphosphatase (2MAHMP)
   2-Methyl-4-amino-5-hydroxymethylpyrimidine diphosphate + H2O => 4-Amino-2-methyl-5-phosphomethylpyrimidine + H+ + Phosphate  (cytosol)
   Genes: ROTMU0001_RS02860
   MetaNetX MNXR142616

357. 4 amino 5 hydroxymethyl 2 methylpyrimidine synthetase (AHMMPS_1)
   5-amino-1-(5-phospho-D-ribosyl)imidazole + H2O => 4-Amino-5-hydroxymethyl-2-methylpyrimidine + Glycolaldehyde + 0.5 O2 + Phosphate  (cytosol)
   MetaNetX MNXR95633

358. 5-hydroxybenzimidazole synthase (5HBZIDS2)
   5-amino-1-(5-phospho-D-ribosyl)imidazole => 5-hydroxybenzimidazole + Formate + Ammonium + Phosphate  (cytosol)
   MetaNetX MNXR95077

359. L-glutamine transport via diffusion (extracellular to periplasm) (GLNtex)
   L-Glutamine [extracellular space] <=> L-Glutamine [periplasm]
   MetaNetX MNXR100259

360. L-glutamine transport via ABC system (periplasm) (GLNabcpp), EC 3.6.3.21
   ATP [cytosol] + L-Glutamine [periplasm] + H2O [cytosol] => ADP [cytosol] + L-Glutamine [cytosol] + H+ [cytosol] + Phosphate [cytosol]
   Genes: ROTMU0001_RS04190 or ROTMU0001_RS05195 or ROTMU0001_RS08340
   Rhea 29895, 29896; MetaNetX MNXR100258

361. D glutamate transport in via proton symport (GLU_Dt2)
   D-Glutamate [extracellular space] + H+ [extracellular space] => D-Glutamate [cytosol] + H+ [cytosol]
   MetaNetX MNXR100298

362. L-glutamate transport via ABC system (periplasm) (GLUabcpp), EC 3.6.3.21
   ATP [cytosol] + L-Glutamate [periplasm] + H2O [cytosol] => ADP [cytosol] + L-Glutamate [cytosol] + H+ [cytosol] + Phosphate [cytosol]
   Genes: (ROTMU0001_RS04195 and ROTMU0001_RS05195) or (ROTMU0001_RS05180 and ROTMU0001_RS05195)
   Rhea 29035, 29036; MetaNetX MNXR100299

363. L glutamate transport via proton symport  reversible (GLUt2r)
   L-Glutamate [extracellular space] + H+ [extracellular space] => L-Glutamate [cytosol] + H+ [cytosol]
   Genes: ROTMU0001_RS06765
   MetaNetX MNXR100300

364. L-glutamate transport via proton symport, reversible (periplasm) (GLUt2rpp)
   L-Glutamate [periplasm] + H+ [periplasm] => L-Glutamate [cytosol] + H+ [cytosol]
   Genes: ROTMU0001_RS06765
   MetaNetX MNXR100300

365. Glycolate transport via proton symport, reversible (GLYCLTt2r)
   Glycolate [extracellular space] + H+ [extracellular space] => Glycolate [cytosol] + H+ [cytosol]
   Genes: ROTMU0001_RS01305 or ROTMU0001_RS03885
   Rhea 29411, 29412; MetaNetX MNXR100334

366. Glycerol transport via channel (GLYCt)
   Glycerol [cytosol] <=> Glycerol [extracellular space]
   Genes: ROTMU0001_RS02585
   Rhea 29675, 29676; MetaNetX MNXR100343

367. Glycine transport in via proton symport (periplasm) (GLYt2pp)
   Glycine [periplasm] + H+ [periplasm] => Glycine [cytosol] + H+ [cytosol]
   Genes: ROTMU0001_RS07320
   Rhea 28899, 28900; MetaNetX MNXR100368

368. GMP transport inout via proton symport (GMPt6)
   GMP [extracellular space] + H+ [extracellular space] => GMP [cytosol] + H+ [cytosol]
   MetaNetX MNXR100385

369. Oxidized glutathione irreversible uniport (GTHOXti)
   Oxidized glutathione [extracellular space] => Oxidized glutathione [cytosol]
   MetaNetX MNXR100443

370. GTP amine hydrolysis (spontaneous) (GTPHs)
   GTP + H2O + H+ => Ammonium + XTP  (cytosol)
   Genes: none (spontaneous)
   MetaNetX MNXR100459

371. Guanine reversible transport via proton symport (GUAt2r)
   Guanine [cytosol] + H+ [cytosol] => Guanine [extracellular space] + H+ [extracellular space]
   Genes: ROTMU0001_RS08440 or ROTMU0001_RS08445
   MetaNetX MNXR100466

372. H2O transport via diffusion (H2Ot)
   H2O [extracellular space] <=> H2O [cytosol]
   Genes: none (spontaneous)
   Rhea 29667, 29668; MetaNetX MNXR98641

373. H2O transport via diffusion (extracellular to periplasm) (H2Otex)
   H2O [extracellular space] <=> H2O [periplasm]
   Genes: none (spontaneous)
   Rhea 29667, 29668; MetaNetX MNXR98641

374. H2O transport via diffusion (periplasm) (H2Otpp)
   H2O [periplasm] <=> H2O [cytosol]
   Genes: none (spontaneous)
   Rhea 29667, 29668; MetaNetX MNXR98641

375. Hydrogen sulfide oxidation (H2SO)
   Hydrogen sulfide + 2 O2 => 2 H+ + Sulfate  (cytosol)
   Genes: none (spontaneous)
   MetaNetX MNXR100493

376. Sulfate adenyltransferase (SADT2), EC 2.7.7.4
   ATP + GTP + H2O + Sulfate => Adenosine 5'-phosphosulfate + GDP + Phosphate + Diphosphate  (cytosol)
   MetaNetX MNXR104241

377. Adenosine 5'-phosphosulfate reductase; (APSR), EC 1.8.4.10
   Adenosine 5'-phosphosulfate + Reduced thioredoxin => AMP + 2 H+ + Sulfite + Oxidized thioredoxin  (cytosol)
   KEGG R07176; MetaNetX MNXR95901

378. Thioredoxin reductase (NADPH) (TRDR), EC 1.6.4.5, 1.8.1.9
   H+ + NADPH + Oxidized thioredoxin => NADP+ + Reduced thioredoxin  (cytosol)
   Genes: trxA or ROTMU0001_RS04265
   KEGG R02016; MetaNetX MNXR104766

379. Cysteine synthase  Thiosulfate (AHSERL4), EC 2.5.1.47, 2.5.1.49, 4.2.99.8
   O-Acetyl-L-serine + Reduced thioredoxin + Thiosulfate => Acetate + L-Cysteine + H+ + Sulfite + Oxidized thioredoxin  (cytosol)
   Genes: cysK
   KEGG R04859; MetaNetX MNXR95636

380. L-methionine-R-sulfoxide reductase (METSOXR2), EC 1.8.4.14
   L-methionine-R-sulfoxide + Reduced thioredoxin => H2O + L-Methionine + Oxidized thioredoxin  (cytosol)
   Genes: trxA or ROTMU0001_RS04265 or msrA
   KEGG R07608; MetaNetX MNXR138594

381. Methionine oxidation 2 (spontaneous) (METOX2s)
   Hydrogen peroxide + L-Methionine => H2O + L-methionine-R-sulfoxide  (cytosol)
   Genes: none (spontaneous)
   MetaNetX MNXR138590

382. METRR
   L-Methionine <=> D-Methionine  (cytosol)

383. L methionine S oxide reductase  H2O2 (METSR_S2)
   Hydrogen peroxide + L-Methionine => H2O + L Methionine S oxide  (cytosol)
   Genes: msrA
   MetaNetX MNXR101479

384. L methionine R oxide reductase  trdrd (METSR_R1)
   L methionine R oxide + Reduced thioredoxin => H2O + L-Methionine + Oxidized thioredoxin  (cytosol)
   MetaNetX MNXR101485

385. NTRARz
   Nitrate + Reduced thioredoxin => H2O + Nitrite + Oxidized thioredoxin  (cytosol)
   Genes: ROTMU0001_RS08365
   MetaNetX MNXR102061

386. Hydrogen peroxide reductase (thioredoxin) (THIORDXi), EC 1.11.1.15, 1.11.1.16
   Hydrogen peroxide + Reduced thioredoxin => 2 H2O + Oxidized thioredoxin  (cytosol)
   Genes: ROTMU0001_RS04265 or bcp or (trxA and bcp) or (ROTMU0001_RS04265 and bcp)
   MetaNetX MNXR104815

387. H2s transport (diffusion) (H2St1)
   Hydrogen sulfide [cytosol] <=> Hydrogen sulfide [extracellular space]
   Genes: none (spontaneous)
   MetaNetX MNXR100494

388. HCO3 equilibration reaction (HCO3E), EC 4.2.1.1
   CO2 + H2O <=> H+ + Bicarbonate  (cytosol)
   Genes: none (spontaneous)
   Rhea 10748, 10749; KEGG R00132, R10092; MetaNetX MNXR100482

389. Hexanesulfonate transport via ABC system (HEXSabc)
   ATP [cytosol] + H2O [cytosol] + Hexanesulfonate [extracellular space] => ADP [cytosol] + H+ [cytosol] + Hexanesulfonate [cytosol] + Phosphate [cytosol]
   Genes: ROTMU0001_RS08405
   MetaNetX MNXR100620

390. L-histidine transport via diffusion (extracellular to periplasm) (HIStex)
   L-Histidine [extracellular space] <=> L-Histidine [periplasm]
   MetaNetX MNXR100649

391. L-histidine transport via ABC system (periplasm) (HISabcpp), EC 3.6.3.21
   ATP [cytosol] + H2O [cytosol] + L-Histidine [periplasm] => ADP [cytosol] + H+ [cytosol] + L-Histidine [cytosol] + Phosphate [cytosol]
   Genes: ROTMU0001_RS04190
   Rhea 29891, 29892; MetaNetX MNXR100644

392. L-histidine reversible transport via proton symport (periplasm) (HISt2rpp)
   H+ [periplasm] + L-Histidine [periplasm] => H+ [cytosol] + L-Histidine [cytosol]
   Genes: ROTMU0001_RS08720
   Rhea 37047, 37048; MetaNetX MNXR100645

393. Hydroxymethl pyrimidine phosphate ABC transport (HMPPtr)
   4-Amino-5-hydroxymethyl-2-methylpyrimidine [extracellular space] + ATP [cytosol] + H2O [cytosol] => 4-Amino-5-hydroxymethyl-2-methylpyrimidine [cytosol] + ADP [cytosol] + H+ [cytosol] + Phosphate [cytosol]

394. Hypoxanthine reversible transport via proton symport (HXANt2r)
   H+ [extracellular space] + Hypoxanthine [extracellular space] => H+ [cytosol] + Hypoxanthine [cytosol]
   Genes: ROTMU0001_RS08440 or ROTMU0001_RS08445
   MetaNetX MNXR100748

395. Hypoxanthine transport (HYXNt)
   Hypoxanthine [extracellular space] <=> Hypoxanthine [cytosol]
   MetaNetX MNXR100749

396. Hexanoate transport via diffusion (extracellular to periplasm) (HXAtex)
   Hexanoate (n-C6:0) [extracellular space] <=> Hexanoate (n-C6:0) [periplasm]
   MetaNetX MNXR100750

397. Fatty-acid-CoA ligase (hexanoate transport via vectoral Co-A coupling) (FACOAL60t2pp)
   ATP [cytosol] + CoA [cytosol] + H+ [periplasm] + Hexanoate (n-C6:0) [periplasm] => AMP [cytosol] + H+ [cytosol] + Hexanoyl-CoA (n-C6:0CoA) [cytosol] + Diphosphate [cytosol]
   Genes: ROTMU0001_RS00645
   MetaNetX MNXR99204

398. Isobutyryl-CoA mutase (IBTMr), EC 5.4.99.13
   Butanoyl-CoA <=> Isobutyryl-CoA  (cytosol)
   Rhea 13141, 13142; KEGG R01181; MetaNetX MNXR100777

399. B-ketoacyl synthetase (Iso-C14:0) (KAS1), EC 2.3.1.41
   14 H+ + Isobutyryl-CoA + 5 Malonyl CoA + 10 NADPH => 5 CO2 + 6 CoA + Fatty acid (Iso-C14:0) + 4 H2O + 10 NADP+  (cytosol)
   Genes: (ROTMU0001_RS07880 and fabF) or (ROTMU0001_RS07880 and fabF and ROTMU0001_RS03265)
   MetaNetX MNXR100907

400. Fatty acid  CoA ligase  Iso C140 (FACOAL140_ISO)
   ATP + CoA + Fatty acid (Iso-C14:0) <=> AMP + Iso C140 CoA C35H58N7O17P3S1 + Diphosphate  (cytosol)
   Genes: ROTMU0001_RS00645 or ROTMU0001_RS02040
   MetaNetX MNXR99146

401. B-ketoacyl synthetase (Iso-C16:0) (KAS6), EC 2.3.1.41
   17 H+ + Isobutyryl-CoA + 6 Malonyl CoA + 12 NADPH => 6 CO2 + 7 CoA + Fatty acid (iso-C16:0) + 5 H2O + 12 NADP+  (cytosol)
   Genes: (ROTMU0001_RS07880 and fabF) or (ROTMU0001_RS07880 and fabF and ROTMU0001_RS03265)
   MetaNetX MNXR100922

402. Fatty acid  CoA ligase  Iso C160 (FACOAL160_ISO)
   ATP + CoA + Fatty acid (iso-C16:0) <=> AMP + Iso C160 CoA C37H62N7O17P3S1 + Diphosphate  (cytosol)
   Genes: ROTMU0001_RS00645 or ROTMU0001_RS02040
   MetaNetX MNXR99154

403. L isoleucine reversible transport via proton symport (ILEt2r)
   H+ [extracellular space] + L-Isoleucine [extracellular space] => H+ [cytosol] + L-Isoleucine [cytosol]
   Genes: ROTMU0001_RS05105 or (ROTMU0001_RS05105 and ROTMU0001_RS05110)
   MetaNetX MNXR100822

404. Myo-Inositol transport (transport mechanism unknown - evidence from biolog data) (INOST_Et)
   Myo-Inositol [extracellular space] <=> Myo-Inositol [cytosol]

405. Inositol transport in via proton symport (INSTt2)
   H+ [extracellular space] + Myo-Inositol [extracellular space] => H+ [cytosol] + Myo-Inositol [cytosol]
   Genes: ROTMU0001_RS07640
   MetaNetX MNXR100841

406. IPPT
   ADP + Propanoyl phosphate <=> ATP + Isovalerate  (cytosol)

407. IVALt
   Isovalerate [cytosol] => Isovalerate [extracellular space]

408. Isethionate transport via ABC system (ISTNTabc)
   ATP [cytosol] + H2O [cytosol] + Isethionate [extracellular space] => ADP [cytosol] + H+ [cytosol] + Isethionate [cytosol] + Phosphate [cytosol]
   Genes: ROTMU0001_RS08405
   MetaNetX MNXR100880

409. Ketol-acid reductoisomerase (2-Acetolactate) (KARA2), EC 1.1.1.86
   (S)-2-Aceto-2-hydroxybutanoate + H+ + NADPH <=> (R)-2,3-Dihydroxy-3-methylpentanoate + NADP+  (cytosol)
   Genes: ilvC
   Rhea 13493, 13494; MetaNetX MNXR100902

410. B-ketoacyl synthetase (Iso-C17:0) (KAS11), EC 2.3.1.41
   17 H+ + Isovaleryl-CoA + 6 Malonyl CoA + 12 NADPH => 6 CO2 + 7 CoA + Fatty acid (Iso-C17:0) + 5 H2O + 12 NADP+  (cytosol)
   Genes: (ROTMU0001_RS07880 and fabF) or (ROTMU0001_RS07880 and fabF and ROTMU0001_RS03265)
   MetaNetX MNXR100909

411. Fatty acid  CoA ligase  Iso C170 (FACOAL170_ISO)
   ATP + CoA + Fatty acid (Iso-C17:0) <=> AMP + Iso C170 CoA C38H64N7O17P3S1 + Diphosphate  (cytosol)
   Genes: ROTMU0001_RS00645 or ROTMU0001_RS02040
   MetaNetX MNXR99160

412. B-ketoacyl synthetase (octadecanoate) (KAS13), EC 2.3.1.41
   Acetyl-CoA + 23 H+ + 8 Malonyl CoA + 16 NADPH => 8 CO2 + 9 CoA + 7 H2O + 16 NADP+ + Octadecanoate (n-C18:0)  (cytosol)
   Genes: (ROTMU0001_RS07880 and fabF) or (ROTMU0001_RS07880 and fabF and ROTMU0001_RS03265)
   MetaNetX MNXR100911

413. 2-acyl-glycerophospho-ethanolamine acyltransferase (n-C18:0) (2AGPEAT180), EC 2.3.1.40
   2-Acyl-sn-glycero-3-phosphoethanolamine (n-C18:0) + ATP + Octadecanoate (n-C18:0) => AMP + Phosphatidylethanolamine (dioctadecanoyl, n-C18:0) + Diphosphate  (cytosol)
   MetaNetX MNXR94762

414. Phosphatidylethanolamine transport via ABC system (n-C18:0, periplasm) (PE180abcpp)
   ATP [cytosol] + H2O [cytosol] + Phosphatidylethanolamine (dioctadecanoyl, n-C18:0) [cytosol] => ADP [cytosol] + H+ [cytosol] + Phosphatidylethanolamine (dioctadecanoyl, n-C18:0) [periplasm] + Phosphate [cytosol]
   Genes: ROTMU0001_RS03925
   MetaNetX MNXR102450

415. Phospholipase A1 (phosphatidylethanolamine, n-C18:0) (periplasm) (PLIPA1E180pp), EC 3.1.1.32
   H2O + Phosphatidylethanolamine (dioctadecanoyl, n-C18:0) => 2-Acyl-sn-glycero-3-phosphoethanolamine (n-C18:0) + H+ + Octadecanoate (n-C18:0)  (periplasm)
   MetaNetX MNXR102979

416. 2-Acyl-sn-glycero-3-phosphoethanolamine (n-C18:0) transporter via facilitated diffusion (periplasm) (2AGPE180tipp)
   2-Acyl-sn-glycero-3-phosphoethanolamine (n-C18:0) [periplasm] => 2-Acyl-sn-glycero-3-phosphoethanolamine (n-C18:0) [cytosol]
   MetaNetX MNXR94755

417. B-ketoacyl synthetase (n-C18:1) (KAS17)
   Acetyl-CoA + 22 H+ + 8 Malonyl CoA + 15 NADPH => 8 CO2 + 9 CoA + 7 H2O + 15 NADP+ + Octadecenoate (n-C18:1)  (cytosol)
   Genes: (ROTMU0001_RS07880 and fabF) or (ROTMU0001_RS07880 and fabF and ROTMU0001_RS03265)
   MetaNetX MNXR100915

418. B-ketoacyl synthetase (n-C14:0) (KAS2), EC 2.3.1.41
   Acetyl-CoA + 17 H+ + 6 Malonyl CoA + 12 NADPH => 6 CO2 + 7 CoA + 5 H2O + 12 NADP+ + Tetradecanoate (n-C14:0)  (cytosol)
   Genes: (ROTMU0001_RS07880 and fabF) or (ROTMU0001_RS07880 and fabF and ROTMU0001_RS03265)
   MetaNetX MNXR100917

419. B-ketoacyl synthetase (Iso-C15:0) (KAS3), EC 2.3.1.41
   14 H+ + Isovaleryl-CoA + 5 Malonyl CoA + 10 NADPH => 5 CO2 + 6 CoA + Fatty acid (Iso-C15:0) + 4 H2O + 10 NADP+  (cytosol)
   Genes: (ROTMU0001_RS07880 and fabF) or (ROTMU0001_RS07880 and fabF and ROTMU0001_RS03265)
   MetaNetX MNXR100919

420. Fatty acid  CoA ligase  Iso C150 (FACOAL150_ISO)
   ATP + CoA + Fatty acid (Iso-C15:0) <=> AMP + Iso C150 CoA C36H60N7O17P3S1 + Diphosphate  (cytosol)
   Genes: ROTMU0001_RS00645 or ROTMU0001_RS02040
   MetaNetX MNXR99151

421. B-ketoacyl synthetase (n-C16:1) (KAS7)
   Acetyl-CoA + 19 H+ + 7 Malonyl CoA + 13 NADPH => 7 CO2 + 8 CoA + 6 H2O + Hexadecenoate (n-C16:1) + 13 NADP+  (cytosol)
   Genes: (ROTMU0001_RS07880 and fabF) or (ROTMU0001_RS07880 and fabF and ROTMU0001_RS03265)
   MetaNetX MNXR100923

422. B-ketoacyl synthetase (palmitate, n-C16:0) (KAS8), EC 2.3.1.41, 2.3.1.85
   Acetyl-CoA + 20 H+ + 7 Malonyl CoA + 14 NADPH => 7 CO2 + 8 CoA + 6 H2O + Hexadecanoate (n-C16:0) + 14 NADP+  (cytosol)
   Genes: ROTMU0001_RS07880 and fabF
   MetaNetX MNXR100924

423. 2-acyl-glycerophospho-ethanolamine acyltransferase (n-C16:0) (2AGPEAT160), EC 2.3.1.40
   2-Acyl-sn-glycero-3-phosphoethanolamine (n-C16:0) + ATP + Hexadecanoate (n-C16:0) => AMP + Phosphatidylethanolamine (dihexadecanoyl, n-C16:0) + Diphosphate  (cytosol)
   MetaNetX MNXR94760

424. Phosphatidylethanolamine transport via ABC system (n-C16:0, periplasm) (PE160abcpp)
   ATP [cytosol] + H2O [cytosol] + Phosphatidylethanolamine (dihexadecanoyl, n-C16:0) [cytosol] => ADP [cytosol] + H+ [cytosol] + Phosphatidylethanolamine (dihexadecanoyl, n-C16:0) [periplasm] + Phosphate [cytosol]
   Genes: ROTMU0001_RS03925
   MetaNetX MNXR102444

425. Phospholipase A1 (phosphatidylethanolamine, n-C16:0) (periplasm) (PLIPA1E160pp), EC 3.1.1.32
   H2O + Phosphatidylethanolamine (dihexadecanoyl, n-C16:0) => 2-Acyl-sn-glycero-3-phosphoethanolamine (n-C16:0) + H+ + Hexadecanoate (n-C16:0)  (periplasm)
   MetaNetX MNXR102977

426. 2-Acyl-sn-glycero-3-phosphoethanolamine (n-C16:0) transporter via facilitated diffusion (periplasm) (2AGPE160tipp)
   2-Acyl-sn-glycero-3-phosphoethanolamine (n-C16:0) [periplasm] => 2-Acyl-sn-glycero-3-phosphoethanolamine (n-C16:0) [cytosol]
   MetaNetX MNXR94753

427. Potassium transport via uniport (facilitated diffusion) (Kt1)
   Potassium [extracellular space] <=> Potassium [cytosol]
   Genes: ROTMU0001_RS03195
   Rhea 29463, 29464; MetaNetX MNXR100950

428. Potassium transport out via proton antiport (periplasm) (Kt3pp)
   H+ [periplasm] + Potassium [cytosol] => H+ [cytosol] + Potassium [periplasm]
   Genes: ROTMU0001_RS07405
   Rhea 29467, 29468; MetaNetX MNXR100939

429. Potassium transport in via proton symport (periplasm) (Kt2pp)
   H+ [periplasm] + Potassium [periplasm] => H+ [cytosol] + Potassium [cytosol]
   Genes: ROTMU0001_RS03195
   Rhea 28490, 28491; MetaNetX MNXR100951

430. Potassium reversible transport  via proton symport (Kt2r)
   H+ [extracellular space] + Potassium [extracellular space] => H+ [cytosol] + Potassium [cytosol]
   Genes: ROTMU0001_RS04100 or ROTMU0001_RS04105
   Rhea 28490, 28491; MetaNetX MNXR100951

431. Lactose transport via proton symport (LCTSt)
   H+ [extracellular space] + Lactose [extracellular space] => H+ [cytosol] + Lactose [cytosol]
   Rhea 28867, 28868; MetaNetX MNXR101025

432. L leucine reversible transport via proton symport (LEUt2r)
   H+ [extracellular space] + L-Leucine [extracellular space] => H+ [cytosol] + L-Leucine [cytosol]
   Genes: ROTMU0001_RS05105 or (ROTMU0001_RS05105 and ROTMU0001_RS05110)
   MetaNetX MNXR101055

433. L lysine reversible transport via proton symport (LYSt2r)
   H+ [extracellular space] + L-Lysine [extracellular space] => H+ [cytosol] + L-Lysine [cytosol]
   Genes: ROTMU0001_RS05125
   Rhea 28911, 28912; MetaNetX MNXR101266

434. L-lysine transport out via proton antiport (cytoplasm to periplasm) (LYSt3pp)
   H+ [periplasm] + L-Lysine [cytosol] => H+ [cytosol] + L-Lysine [periplasm]
   Genes: ROTMU0001_RS03150
   MetaNetX MNXR101267

435. L-lysine transport via ABC system (periplasm) (LYSabcpp), EC 3.6.3.21
   ATP [cytosol] + H2O [cytosol] + L-Lysine [periplasm] => ADP [cytosol] + H+ [cytosol] + L-Lysine [cytosol] + Phosphate [cytosol]
   Genes: ROTMU0001_RS04190
   Rhea 29887, 29888; MetaNetX MNXR101265

436. L-lysine transport in via proton symport (periplasm) (LYSt2pp)
   H+ [periplasm] + L-Lysine [periplasm] => H+ [cytosol] + L-Lysine [cytosol]
   Genes: ROTMU0001_RS05125
   Rhea 28911, 28912; MetaNetX MNXR101266

437. L lactate reversible transport via proton symport (L_LACt2r)
   H+ [extracellular space] + L-Lactate [extracellular space] => H+ [cytosol] + L-Lactate [cytosol]
   Genes: ROTMU0001_RS01305 or ROTMU0001_RS03885
   Rhea 29415, 29416; MetaNetX MNXR101277

438. L-Lactate dehydrogenase (ubiquinone) (L_LACD2), EC 1.1.2.3
   L-Lactate + Ubiquinone-8 => Pyruvate + Ubiquinol-8  (cytosol)
   Genes: ROTMU0001_RS03890 and ROTMU0001_RS03895 and ROTMU0001_RS03900
   MetaNetX MNXR101273

439. Maltohexaose transport via diffusion (extracellular to periplasm) irreversible (MALTHXtexi)
   Maltohexaose [extracellular space] => Maltohexaose [periplasm]
   MetaNetX MNXR101354

440. Maltohexaose transport via ABC system (periplasm) (MALTHXabcpp)
   ATP [cytosol] + H2O [cytosol] + Maltohexaose [periplasm] => ADP [cytosol] + H+ [cytosol] + Maltohexaose [cytosol] + Phosphate [cytosol]
   Genes: ROTMU0001_RS04420
   MetaNetX MNXR101353

441. Amylomaltase (maltohexaose) (AMALT4), EC 2.4.1.25
   Maltose + Maltohexaose => D-Glucose + Maltoheptaose  (cytosol)
   MetaNetX MNXR95803

442. Maltodextrin glucosidase (maltoheptaose) (MLTG5), EC 3.2.1.20
   H2O + Maltoheptaose => D-Glucose + Maltohexaose  (cytosol)
   Genes: ROTMU0001_RS04905
   MetaNetX MNXR101623

443. Maltodextrin glucosidase (maltohexaose) (MLTG4), EC 3.2.1.20
   H2O + Maltohexaose => D-Glucose + Maltopentaose  (cytosol)
   Genes: ROTMU0001_RS04905
   MetaNetX MNXR101622

444. Maltodextrin glucosidase (maltopentaose) (MLTG3), EC 3.2.1.20, 3.2.1.74
   H2O + Maltopentaose => D-Glucose + Maltotetraose  (cytosol)
   Genes: ROTMU0001_RS04905
   MetaNetX MNXR101621

445. Maltodextrin glucosidase (maltotetraose) (MLTG2)
   H2O + Maltotetraose => D-Glucose + Maltotriose  (cytosol)
   Genes: ROTMU0001_RS04905
   MetaNetX MNXR101620

446. Maltodextrin glucosidase (maltotriose) (MLTG1), EC 3.2.1.20
   H2O + Maltotriose => D-Glucose + Maltose  (cytosol)
   Genes: ROTMU0001_RS04905
   MetaNetX MNXR101619

447. MaltoseMaltotriose transport via diffusion (extracellular to periplasm) irreversible (MALTtexi)
   Maltose [extracellular space] => Maltose [periplasm]
   Rhea 33171, 33172; MetaNetX MNXR101364

448. Maltose transport via ABC system (periplasm) (MALTabcpp), EC 3.6.3.19
   ATP [cytosol] + H2O [cytosol] + Maltose [periplasm] => ADP [cytosol] + H+ [cytosol] + Maltose [cytosol] + Phosphate [cytosol]
   Genes: ROTMU0001_RS04420
   Rhea 22132, 22133; MetaNetX MNXR101362

449. L malate reversible transport via proton symport (MALt2r)
   H+ [extracellular space] + L-Malate [extracellular space] => H+ [cytosol] + L-Malate [cytosol]
   Genes: ROTMU0001_RS06765
   MetaNetX MNXR101372

450. Malate dehydrogenase (ubiquinone 8 as acceptor) (MDH2)
   L-Malate + Ubiquinone-8 => Oxaloacetate + Ubiquinol-8  (cytosol)
   Genes: ROTMU0001_RS05815
   Rhea 29083, 29084; MetaNetX MNXR101440

451. D-mannose transport via diffusion (extracellular to periplasm) (MANtex)
   D-Mannose [extracellular space] <=> D-Mannose [periplasm]
   MetaNetX MNXR101402

452. 2C-methyl-D-erythritol 2,4 cyclodiphosphate dehydratase (MECDPDH2)
   2-C-methyl-D-erythritol 2,4-cyclodiphosphate + NADH => 1-hydroxy-2-methyl-2-(E)-butenyl 4-diphosphate + H2O + NAD+  (cytosol)
   Genes: ispG
   MetaNetX MNXR101448

453. 1-hydroxy-2-methyl-2-(E)-butenyl 4-diphosphate reductase (dmpp) (DMPPS), EC 1.17.1.2
   1-hydroxy-2-methyl-2-(E)-butenyl 4-diphosphate + H+ + NADH => Dimethylallyl diphosphate + H2O + NAD+  (cytosol)
   Genes: ROTMU0001_RS05000 or rpsA
   MetaNetX MNXR97524